Organism: Homo sapiens

Regulation collected from pathway and interaction resources:
- MTOR (Serine/threonine-protein kinase mTOR) acts on [this gene product] [HPRD, InnateDB, Lit-BM-17, PhosphoPoint, SPIKE; PMID 11853878, 16713569]
- MYC (Myc proto-oncogene protein) activates [this gene product] [SPIKE; PMID 17093053]
- Signalling regulators without a cited paper, each inhibits [this gene product]: SNCA [Wang]
- FOXP3 (Forkhead box protein P3) regulates transcription of [this gene product] [HTRIdb; PMID 20554955]
- hsa-miR-200c targets the mRNA of [this gene product] [miRTarBase, ncRDeathDB; PMID 25044403]
- hsa-miR-200c-5p targets the mRNA of [this gene product] [ncRDeathDB; PMID 25044403]
- Binding partners, no direction known: ADRM1 [HINT, HPRD, Lit-BM-17, SPIKE, Wang; PMID 20059542, 16713569]; AGPAT5 [HuRI, IntAct; PMID 25416956, 32296183]; AGR2 [HuRI, IntAct; PMID 25416956, 32296183]; AGR3 [HuRI, IntAct; PMID 21516116, 32296183]; APP [BioGRID, HINT, Lit-BM-17; PMID 16945923, 21852239]; ASCL1 [HPRD, HuRI; PMID 15492808]; ATXN3 [DOMINO, HINT, HPRD, SPIKE; PMID 17082820]; CD99 [HPRD, SPIKE; PMID 16189514, 16713569]; CD99L2 [HINT, IntAct; PMID 26871637, 25416956]; COL10A1 [HuRI, IntAct; PMID 25416956, 32296183]; COL1A2 [HINT, HuRI, IntAct; PMID 26871637, 25416956, 32296183]; CSTF2 [HPRD, HuRI, IntAct, SPIKE; PMID 16189514, 25416956, 32296183, 16713569]; CSTF2T [HPRD, HuRI, IntAct, SPIKE; PMID 16189514, 25416956, 32296183, 16713569]; CTAG1B [HuRI, IntAct; PMID 25416956, 32296183]; DNAJB2 [DOMINO, HPRD, SPIKE; PMID 17082820]; EFEMP2 [HPRD, HuRI, IntAct, SPIKE; PMID 16189514, 16713569, 32296183]; EPS15 [DOMINO, HINT, HPRD, Lit-BM-17, SPIKE; PMID 17082820, 16159959, 18199683]; FZD7 [HPRD, HuRI, IntAct, SPIKE; PMID 16189514, 31515488, 32296183, 16713569]; GABRD [HPRD, IntAct, SPIKE; PMID 16189514, 25416956, 16713569]; GKAP1 [HPRD, SPIKE; PMID 16713569]; GYPB [HINT, IntAct; PMID 25910212, 25416956]; HERC3 [HPRD, InnateDB; PMID 18535780]; HGS [HPRD, SPIKE; PMID 16189514, 16713569]; HK2 [HPRD, IntAct, SPIKE; PMID 16189514, 25416956, 16713569]; HSPA13 [HINT, HPRD, HuRI, IntAct, SPIKE; PMID 35914814, 16189514, 21988832, 25416956, 32296183, 16713569]; IGLC1 [HPRD, SPIKE; PMID 16189514, 16713569]; KLHL42 [HPRD, HuRI, IntAct, SPIKE; PMID 16189514, 32296183, 16713569]; LITAF [HINT, IntAct; PMID 25910212, 25416956]; MIEF2 [HPRD, IntAct, SPIKE; PMID 16189514, 25416956, 16713569]; NBL1 [BioGRID, HINT, HPRD, HuRI, SPIKE; PMID 9303440, 10390159, 16713569]
- Binding partners, no direction known: NGLY1 [HuRI, IntAct; PMID 25416956, 31515488, 32296183]; NME3 [HuRI, IntAct; PMID 25416956, 32296183]; P4HB [HPRD, Lit-BM-17, SPIKE; PMID 12095988, 16713569]; PLAAT3 [HPRD, HuRI, IntAct, SPIKE; PMID 16189514, 25416956, 32296183, 16713569]; PRAP1 [HuRI, IntAct; PMID 25416956, 32296183]; PRPF40A [HPRD, SPIKE; PMID 15231748, 16713569]; PSEN2 [DOMINO, HINT, HPRD, Lit-BM-17, SPIKE; PMID 11076969, 16813565, 17614368, 16713569]; PSMD1 [SPIKE, Wang; PMID 16713569]; PSMD2 [SPIKE, Wang; PMID 16713569]; PSMD4 [DOMINO, HINT, HPRD, IntAct, Lit-BM-17, SPIKE, Wang; PMID 17082820, 11827521, 15147878, 16862145, 20059542, 31175912]; RAD23B [SPIKE, Wang; PMID 16713569]; RASSF5 [HPRD, HuRI, SPIKE; PMID 16713569]; RIC8A [HPRD, IntAct, SPIKE; PMID 16189514, 16713569, 21516116, 29892012, 17145710]; RPS27A [DIP, HuRI; PMID 16007098, 23823328]; RTL8A [HPRD, IntAct, SPIKE; PMID 16189514, 25416956]; RTL8B [HuRI, IntAct; PMID 25416956, 32296183]; RTL8C [HPRD, HuRI, IntAct, SPIKE; PMID 16713569, 25416956, 32296183]; RTL8C [HPRD, HuRI, IntAct, SPIKE; PMID 16713569, 25416956, 32296183]; SCG2 [HuRI, IntAct; PMID 21516116, 32296183]; SERPINI2 [HPRD, HuRI, IntAct, SPIKE; PMID 16189514, 16713569, 21516116, 25416956, 31515488, 32296183]; SMAD9 [HPRD, SPIKE; PMID 15231748, 16713569]; SRGN [HuRI, IntAct; PMID 25416956, 32296183]; TFF1 [HPRD, HuRI, IntAct, SPIKE; PMID 16189514, 32296183, 16713569]; TMCO6 [HPRD, HuRI, IntAct, SPIKE; PMID 16189514, 32296183]; TMEM31 [HINT, HuRI, IntAct; PMID 33961781, 25416956]; TRIM23 [HuRI, IntAct; PMID 32296183, 32814053]; TRIM32 [HPRD, HuRI, IntAct, SPIKE; PMID 16189514, 25416956, 32296183, 16713569]; UBA52 [DIP, HINT, HuRI, SPIKE; PMID 16007098, 23823328, 15147878, 16713569]; UBC [DIP, HINT, Lit-BM-17, SPIKE; PMID 16007098, 23823328, 15004330, 15147878, 16799550, 18241885, 19798103, 20059542, 22428841, 23649778, 24361330, 25752573, 30659753, 31175912, 31699778]; UBE2V1 [HuRI, IntAct; PMID 25416956, 32296183, 32814053]
- Binding partners, no direction known: UBE3A [HINT, Lit-BM-17, Wang; PMID 10983987, 29426014, 35358511, 36827983]; [this gene product] [HINT, HPRD, IntAct, Lit-BM-17; PMID 16813565, 36827983, 16189514, 16713569, 25416956]; UBQLN2 [HINT, HuRI, Lit-BM-17; PMID 16813565, 36423739, 36827983]; UBQLN4 [HINT, HPRD, IntAct, Lit-BM-17, SPIKE; PMID 23459205, 16713569]; UBXN4 [HINT, HuRI, IntAct, Lit-BM-17; PMID 19822669, 25416956, 32296183]; ZG16 [HuRI, IntAct; PMID 16713569, 25416956, 32296183]

Intercellular roles and location: intracellular, plasma membrane

Target: UBQLN1
Identifier: Q9UMX0
Protein name: Ubiquilin-1